Pathway figure: Two branches of TLR downstream signaling
Paper: The role of Toll-like receptors in CNS response to microbial challenge. Gregory W. Konat, et al. J Neurochem. ;99(1):1-12. PMC2423668, Fig. 1
Text mining of the figure suggests these Homo sapiens genes: MYD88, TRAF6, IRF3

Caption: Two branches of TLR downstream signaling. All TLRs with the exception of TLR3 signal through the myeloid differentiation factor 88 (MyD88)-dependent pathway (red arrows). Upon ligand binding the cytoplasmic domain of TLRs, called the TIR domain, associates with an adaptor molecule, MyD88. The complex recruits IL-1 receptor-associated kinase (IRAK) that undergoes autophosphorylation, dissociates from the TLR signaling complex, and associates with TNF receptor-associated factor 6 (TRAF6). This association leads to the activation of NF-κB and MAPK that, in turn, up-regulate the expression of a core set of pro-inflammatory cytokine genes. In addition to this MyD88-dependent pathway, TLR3 and TLR4 signal in a MyD88-independent manner (blue arrows) through the recruitment of another adapter molecule, the TIR domain-containing adaptor inducing IFNβ (TRIF). TRIF activates the interferon regulatory factor (IRF)-3 that up-regulates the expression of the IFNβ gene. TRIF also interacts with TRAF6 leading to the activation of NF-κB and MAPK, and consequently to up-regulated expression of cytokine genes.
